One subsystem of OptFlux repository model iWV1314, a genome-scale metabolic model of an organism that the file does not name: 23 reactions and 19 genes.

1. Serine palmitoyltransferase, EC 2.3.1.50
   L-serine_C3H7NO3 + palmitoyl-CoA_C37H66N7O17P3S → 3-dehydrosphinganine_C18H37NO2 + coenzyme A_C21H36N7O16P3S + CO2_CO2  (cytosol)
   Genes: AO090009000484

2. 3-ketosphinganine reductase, EC 1.1.1.102
   3-dehydrosphinganine_C18H37NO2 + NADPH_C21H30N7O17P3 → NADP(+)_C21H28N7O17P3 + sphinganine_C18H39NO2  (cytosol)
   Genes: AO090038000292

3. Sphinganine kinase, EC 2.7.1.91
   ATP_C10H16N5O13P3 + sphinganine_C18H39NO2 → sphinganine 1-phosphate_C18H40NO5P + ADP_C10H15N5O10P2  (cytosol)
   Genes: AO090038000306

4. Sphingosine-1-phosphate lyase, EC 4.1.2.27
   sphinganine 1-phosphate_C18H40NO5P → ethanolamine phosphate_C2H8NO4P + hexadecanal_C16H32O  (cytosol)
   Genes: AO090010000721

5. Sphingosine-1-phosphate lyase, EC 4.1.2.27
   sphinganine 1-phosphate_C18H40NO5P → ethanolamine phosphate_C2H8NO4P + hexadecanal_C16H32O  (cytosol)
   Genes: AO090003001164

6. Glucose-6-phosphatase, EC 3.1.3.-
   sphinganine 1-phosphate_C18H40NO5P → phosphate_H3O4P + sphinganine_C18H39NO2  (cytosol)
   Genes: AO090113000120

7. Sphingolipid hydroxylase
   oxygen + sphinganine_C18H39NO2 + NADPH_C21H30N7O17P3 → phytosphingosine_C18H39NO3 + NADP(+)_C21H28N7O17P3  (cytosol)
   Genes: AO090005000995

8. Sphinganine kinase, EC 2.7.1.91
   phytosphingosine_C18H39NO3 + ATP_C10H16N5O13P3 → phytosphingosine 1-phosphate_C18H40NO6P + ADP_C10H15N5O10P2  (cytosol)
   Genes: AO090038000306

9. Sphingosine-1-phosphate lyase, EC 4.1.2.27
   phytosphingosine 1-phosphate_C18H40NO6P → ethanolamine phosphate_C2H8NO4P + hexadecanal_C16H32O  (cytosol)
   Genes: AO090010000721

10. Sphingosine-1-phosphate lyase, EC 4.1.2.27
   phytosphingosine 1-phosphate_C18H40NO6P → ethanolamine phosphate_C2H8NO4P + hexadecanal_C16H32O  (cytosol)
   Genes: AO090003001164

11. Ceramide synthase, EC 2.3.1.24
   phytosphingosine_C18H39NO3 + acyl CoAs → dihydroceramides_C19H38NO3R + coenzyme A_C21H36N7O16P3S  (cytosol)
   Genes: AO090023000242

12. Fatty acid desaturase, EC 1.14.-.-
   dihydroceramides_C19H38NO3R → ceramides_C19H36NO3R  (cytosol)
   Genes: AO090023000893

13. ceramide glucosyltransferase, EC 2.4.1.80
   ceramides_C19H36NO3R + UDP-glucose_C15H24N2O17P2 → glucosylceramide_C25H46NO8R + UDP_C9H14N2O12P2  (cytosol)
   Genes: AO090020000582

14. Ceramide hydroxylase
   oxygen + dihydroceramides_C19H38NO3R + NADPH_C21H30N7O17P3 → phytoceramides_C19H38NO4R + NADP(+)_C21H28N7O17P3  (cytosol)
   Genes: AO090005001117

15. MIP2C synthase, EC 2.4.1.-
   phytoceramides_C19H38NO4R + 1-phosphatidyl-1D-myo-inositols_C11H17O13PR2 → inositol phosphorylceramide  (cytosol)
   Genes: AO090003000518

16. MIPC synthase, EC 2.4.1.-
   inositol phosphorylceramide + GDP-mannose_C16H25N5O16P2 → mannose-inositol-P-ceramide  (cytosol)
   Genes: AO090701000073

17. MIP2C synthase, EC 2.4.1.-
   1-phosphatidyl-1D-myo-inositols_C11H17O13PR2 + mannose-inositol-P-ceramide → inositol-mannose-P-inositol-P-D-ceramide  (cytosol)
   Genes: AO090003000518

18. MIPC synthase, EC 2.4.1.-
   inositol phosphorylceramide + GDP-mannose_C16H25N5O16P2 → mannose-inositol-P-ceramide  (cytosol)
   Genes: AO090005001189

19. Serine palmitoyltransferase, EC 2.3.1.50
   L-serine_C3H7NO3 + palmitoyl-CoA_C37H66N7O17P3S → 3-dehydrosphinganine_C18H37NO2 + coenzyme A_C21H36N7O16P3S + CO2_CO2  (cytosol)
   Genes: AO090001000375

20. Arylsulfatase, EC 3.1.6.1
   H2O_H2O + galactosylceramide sulfates_C25H46NO11SR → sulfate_H2O4S + galactocyl ceremide  (cytosol)
   Genes: AO090120000416

21. Sphingomyelin phosphodiesterase, EC 3.1.4.12
   H2O_H2O + ceramide phosphocholines → ceramides_C19H36NO3R + choline phosphate_C5H14NO4P  (cytosol)
   Genes: AO090023000919

22. Sphingomyelin phosphodiesterase, EC 3.1.4.12
   H2O_H2O + ceramide phosphocholines → ceramides_C19H36NO3R + choline phosphate_C5H14NO4P  (cytosol)
   Genes: AO090701000789

23. Sphingomyelin phosphodiesterase, EC 3.1.4.12
   H2O_H2O + ceramide phosphocholines → ceramides_C19H36NO3R + choline phosphate_C5H14NO4P  (cytosol)
   Genes: AO090003000091

Subsystem: Sphingoglycolipid metabolism